SH3D21 (Homo sapiens): relations recorded in Comparative Toxicogenomics Database
Pathway Commons computed the links between genes from records about chemicals. Many just mean that two genes share a chemical or a treatment in the cited papers.

SH3D21 has its expression controlled by TGFB1 [PMID 30165855].
SH3D21 has its state changed by AQP7 [PMID 11972053, 32406909]; AQP9 [PMID 11972053, 19341753, 32406909]; AS3MT [PMID 28537708, 32406909]; CTSL [PMID 23968587, 32406909]; GSTO1 [PMID 16930657, 32406909]; PNP [PMID 12928150, 19248796, 32406909]; SLCO1B1 [PMID 16479312, 32406909].
SH3D21 is affected by 17beta-estradiol [PMID 30165855]; 4,4'-sulfonyldiphenol [PMID 27685785, 30265984]; Aflatoxin B2 alpha [PMID 30157460]; Arsenic [PMID 25304211]; BKM120 [PMID 36139627]; FR900359 [PMID 37730182]; Lactic Acid [PMID 30851411]; Licochalcone B [PMID 33647349]; Resveratrol [PMID 23557933]; aflatoxin B1 [PMID 30157460]; all-trans-retinoic acid [PMID 33167477]; arsenite(3-) [PMID 32406909]; benzo[a]pyrene [PMID 27901495, 30157460]; butanal [PMID 26079696]; caffeine [PMID 35688186]; calcitriol [PMID 21592394]; copper(II) sulfate [PMID 19549813]; dioxygen [PMID 26516004]; nitrogen oxide [PMID 34941772]; ozone [PMID 35430440]; silicon dioxide [PMID 25895662]; sodium dodecyl sulfate [PMID 31734321]; sotorasib [PMID 36139627]; sunitinib [PMID 31533062]; testosterone [PMID 21592394].
SH3D21 is affected by trametinib [PMID 36139627]; urethane [PMID 28818685].
SH3D21 is in a complex with G3BP1.